Expression profiles of the DEGs and accumulation of the DAMs involved in flavonoid biosynthesis pathway in leaves of ‘Ziyan Gongzhu’ at the four developmental stages
Mechanisms for leaf color changes in Osmanthus fragrans ‘Ziyan Gongzhu’ using physiology, transcriptomics and metabolomics. Peng Guo, et al. BMC Plant Biol. 2023;23(NA):453. PMC10523669, F14

Expression profiles of the DEGs and accumulation of the DAMs involved in flavonoid biosynthesis pathway in leaves of ‘Ziyan Gongzhu’ at the four developmental stages. The scale bar represents the changes of gene expression pattern/metabolite accumulation: red/yellow rectangle indicates upregulated expression pattern, blue rectangle indicates downregulated expression pattern, and the white rectangle indicates gene or metabolite whose expression and accumulation did not change. The normalized signal intensity ranged from -1.0 to 1.0, which was consistent with color changes from blue to red/yellow. (T1: purple red leaf (RHS 67A), T2: light purple leaf (RHS 65A), T3: yellow green leaf (RHS 1C), T4: dark green leaf (RHS N137A)

Candidate Homo sapiens genes, from OCR of the figure and alias matching: PAM, LRIT1, SHCBP1, LYST, SLC35A2, UGT1A, UGT1A1, UGT1A2P, UGT1A3, UGT1A4, UGT1A5, UGT1A6, UGT1A7, UGT1A8, UGT1A9, UGT1A10, UGT1A11P, UGT1A12P, UGT1A13P, UGT2A1, UGT2A2, UGT2A3, UGT2B4, UGT2B7, UGT2B10, UGT2B11, UGT2B15, UGT2B17, UGT2B24P, UGT2B25P, UGT2B26P, UGT2B27P, UGT2B28, UGT2B29P, UGT3A1, UGT3A2, UGT8
